Organism: Petunia hybrida (Petunia)

Member: Triosephosphate isomerase, cytosolic, gene TPIP1, UniProt P48495, EC 5.3.1.1
  D-glyceraldehyde 3-phosphate = dihydroxyacetone phosphate [RHEA:18585]
  Location: Cytoplasm

Pathway: gluconeogenesis (carbohydrate biosynthesis) in Petunia hybrida (Petunia).
